Pathway figure: RNA-Seq reveals placental growth factor regulates the human retinal endothelial cell barrier integrity by transforming growth factor (TGFB) signaling
Paper: RNA-Seq reveals placental growth factor regulates the human retinal endothelial cell barrier integrity by transforming growth factor (TGF-β) signaling. Hu Huang, et al. Mol Cell Biochem. ;475(1-2):93-106. PMC7606466, F6
Automatic matches of the figure's words to Homo sapiens gene names (unchecked): DAB2, TRAP1, APP, LIMK2, ROCK1, WWP1, MAPK9, RAF1, UCHL5, ITGB3, SHC1, SOS1, ITGB4, SPTBN1, KLF11, PTK2, PML, AKT1, SMAD2, FN1, STRAP, YAP1, CCND1, SMAD4, NEDD9, HDAC1, PRKAR2A, CDKN1A, ZEB1, SNW1, MEF2C, ZEB2, TGFBR3, ETS1, CAV1
Automatic matches of the figure's words to Mus musculus gene names (unchecked): Dab2, Trap1, App, Limk2, Rock1, Wwp1, Mapk9, Raf1, Uchl5, Itgb3, Shc1, Sos1, Itgb4, Sptbn1, Klf11, Ptk2, Pml, Akt1, Smad2, Fn1, Strap, Yap1, Ccnd1, Smad4, Nedd9, Hdac1, Prkar2a, Cdkn1a, Zeb1, Snw1, Mef2c, Zeb2, Tgfbr3, Ets1, Cav1

Caption: Interaction network analysis of genes involved in the TGF-beta signaling pathway. A is the confidence-based interaction network analysis, and B is a k means cluster analysis of the genes. Each gene is represented as a different color sphere. k means cluster analysis of the genes divided into three clusters, cluster one represents red color, cluster two represents green color, and cluster three represents the blue color.
